RHEA:58796: a flavonol 7-O-beta-D-glucoside + malonyl-CoA = a flavonol 7-O-(6-O-malonyl-beta-D-glucoside) + CoA

Left side:
- a flavonol 7-O-beta-D-glucoside [flavonol 7-O-β-D-glucoside]: CHEBI:52144; formula C21H13O9R7, charge 0; SMILES *c1cc(-c2oc3c(*)c(O[C@@H]4O[C@H](CO)[C@@H](O)[C@H](O)[C@H]4O)c(*)c(*)c3c(=O)c2O)c(*)c(*)c1*
- malonyl-CoA [malonyl-CoA(5−)]: CHEBI:57384; formula C24H33N7O19P3S, charge -5; SMILES CC(C)(COP(=O)([O-])OP(=O)([O-])OC[C@H]1O[C@@H](n2cnc3c(N)ncnc32)[C@H](O)[C@@H]1OP(=O)([O-])[O-])[C@@H](O)C(=O)NCCC(=O)NCCSC(=O)CC(=O)[O-]
Right side:
- a flavonol 7-O-(6-O-malonyl-beta-D-glucoside) [flavonol 7-O-(6-O-malonyl-β-D-glucoside)(1−)]: CHEBI:142805; formula C24H14O12R7, charge -1; SMILES *c1cc(-c2oc3c(*)c(O[C@@H]4O[C@H](COC(=O)CC(=O)[O-])[C@@H](O)[C@H](O)[C@H]4O)c(*)c(*)c3c(=O)c2O)c(*)c(*)c1*
- CoA [coenzyme A(4−)]: CHEBI:57287; formula C21H32N7O16P3S, charge -4; SMILES CC(C)(COP(=O)([O-])OP(=O)([O-])OC[C@H]1O[C@@H](n2cnc3c(N)ncnc32)[C@H](O)[C@@H]1OP(=O)([O-])[O-])[C@@H](O)C(=O)NCCC(=O)NCCS
Reaction SMILES (left to right): *C1=C(*)C(*)=C(*)C(/C2=C(\O)C(=O)C3=C(*)C(*)=C(O[C@@H]4O[C@H](CO)[C@@H](O)[C@H](O)[C@H]4O)C(*)=C3O2)=C1.CC(C)(COP(=O)([O-])OP(=O)([O-])OC[C@H]1O[C@@H](N2C=NC3=C2N=CN=C3N)[C@H](O)[C@@H]1OP(=O)([O-])[O-])[C@@H](O)C(=O)NCCC(=O)NCCSC(=O)CC(=O)[O-]>>*C1=C(*)C(*)=C(*)C(/C2=C(\O)C(=O)C3=C(*)C(*)=C(O[C@@H]4O[C@H](COC(=O)CC(=O)[O-])[C@@H](O)[C@H](O)[C@H]4O)C(*)=C3O2)=C1.CC(C)(COP(=O)([O-])OP(=O)([O-])OC[C@H]1O[C@@H](N2C=NC3=C2N=CN=C3N)[C@H](O)[C@@H]1OP(=O)([O-])[O-])[C@@H](O)C(=O)NCCC(=O)NCCS
Status: approved, chemically balanced.
General form of 1 reaction(s):
- kaempferol 7-O-beta-D-glucoside + malonyl-CoA = kaempferol 7-O-(6-O-malonyl-beta-D-glucoside) + CoA (RHEA:67344)

Enzymes curated in Swiss-Prot (4 proteins, 3 organisms):
- Arabidopsis thaliana (Mouse-ear cress): PMAT1, Phenolic glucoside malonyltransferase 1 (Q940Z5; physiological direction left-to-right; experimental; PMID:20626660); PMAT2, Phenolic glucoside malonyltransferase 2 (Q9LRQ8; physiological direction left-to-right; experimental; PMID:20626660)
- Bemisia tabaci (Sweetpotato whitefly) (Aleurodes tabaci): MAT1, Phenolic glucoside malonyltransferase 1 (P0DUQ3; physiological direction left-to-right; experimental; PMID:33770502)
- Nicotiana tabacum (Common tobacco): mat1, Phenolic glucoside malonyltransferase 1 (Q589Y0; physiological direction left-to-right; experimental; PMID:15860007)

Literature: PMID:15860007
